VEGF binds to VEGFR leading to receptor dimerization

Organism: Homo sapiens
Source: Reactome R-HSA-195399

Parent pathway: VEGF ligand-receptor interactions

The binding of VEGF ligands to VEGFR receptors in the cell membrane induces dimerization and activation of the latter, initiating intracellular signaling cascades that result in proliferation, survival, migration and increased permeability of vascular endothelial cells (Matsumoto and Mugishima, 2006). The receptors predominantly form homodimers but heterodimers between VEGFR-1 and -2 have been observed. Although both VEGFR-1 and -2 are expressed in the vascular endothelium, the angiogenic activities of VEGFs are transduced mainly through VEGFR-2 in vivo.
References, PMID: 13678960, 16835467, 16633338, 15585754

Steps (the source gives no order):

1. VEGF-A,C,D bind to VEGFR2 leading to receptor dimerization
VEGFR-2 binds VEGF-A, -C, -D, and -E homodimers. VEGFR-2 is the primary mediator of the physiological effects of VEGF-A in angiogenesis, including microvascular permeability, endothelial cell proliferation, invasion, migration, and survival. In endothelial cells, these effects are mediated via activation of a phospholipase gamma-protein kinase C-Raf-MAPK signaling pathway for proliferation and PI3K and focal adhesion kinase for survival and migration. VEGFR-2 is the important receptor among VEGFR protiens and its activation and signaling may be positively or negatively regulated by co-expression and activation of various factors and other VEGF receptors like VEGFR-1 (Hicklin and Ellis 2005).The regulatory events of this receptor will be annotated in subsequent modules.
Inputs: VEGFA,C,D dimers [extracellular region] + 2 KDR [plasma membrane]
Outputs: VEGFR2:VEGFA,C,D [plasma membrane]
Where:
  VEGFA,C,D dimers = any of VEGFA dimer, VEGFC dimer, VEGFD dimer
  VEGFA dimer = complex of 2 VEGFA
  VEGFC dimer = complex of 2 VEGFC
  VEGFD dimer = complex of 2 VEGFD
  VEGFR2:VEGFA,C,D = complex of VEGFR2 dimer, VEGFA,C,D dimers
  VEGFR2 dimer = complex of 2 KDR
References, PMID: 9435229, 1417831, 7824266, 8617204, 16835467, 16336962, 12881528, 9207067, 11004490, 11387210, 15585754
Follows, from another pathway: Homodimerization of VEGF proteins (in VEGF ligand-receptor interactions)
Leads on, in another pathway, to: VEGFR2 autophosphorylates (in VEGFA-VEGFR2 Pathway)

2. VEGF-C,D bind to VEGFR3 leading to receptor dimerization
VEGFR-3 preferentially binds VEGF-C and -D. Mutations of the VEGFR-3 tyrosine kinase domain are seen in human lymphedema. VEGFR-3 expression has been correlated with transient lymphangiogenesis in wound healing and may modulate VEGFR-2 signaling in maintaining vascular integrity (Hicklin and Ellis 2005).
Inputs: VEGFC,VEGFD dimers [extracellular region] + 2 FLT4 [plasma membrane]
Outputs: VEGFR3 dimer:VEGFC, VEGFD dimers [plasma membrane]
Where:
  VEGFC,VEGFD dimers = any of VEGFC dimer, VEGFD dimer
  VEGFR3 dimer:VEGFC, VEGFD dimers = complex of VEGFR3 dimer, VEGFC,VEGFD dimers
  VEGFR3 dimer = complex of 2 FLT4
References, PMID: 9435229, 8617204, 8700872, 12881528, 11532940, 15585754
Follows, from another pathway: Homodimerization of VEGF proteins (in VEGF ligand-receptor interactions)

3. VEGFA,B,PLGF bind to VEGFR1 leading to receptor dimerization
VEGFR-1 binds VEGF-A, VEGF-B, and PLGF homodimers. This interaction is required for normal angiogenesis and hematopoiesis, although many of the detailed molecular steps from binding to these physiological consequences remain unclear (Hickins and Ellis, 2005). VEGFR-1 is made up of 1338 aa and has three regions: an extracellular region consisting of 7 immunoglobin-like domains, a transmembrane (TM) domain and a cytosolic tyrosine kinase (TK) domain. An alternatively spliced form, soluble VEGFR-1 (sVEGFR1), also binds VEGF proteins and may serve in the body to down-regulate VEGF activation of membrane-bound receptors. Overexpression of sVEGFR1 (VEGF121) is associated with preeclampsia, a major disorder of pregnancy (Shibuya and Claesson-Welsh 2006; Levine et al. 2004).
Inputs: VEGFA,VEGFB,PGF dimers [extracellular region] + 2 FLT1 [plasma membrane]
Outputs: VEGFR1 dimer:VEGFA, VEGFB, PGF dimers [plasma membrane]
Where:
  VEGFA,VEGFB,PGF dimers = any of PGF dimer, VEGFA dimer, VEGFB dimer
  PGF dimer = complex of 2 PGF
  VEGFB dimer = complex of 2 VEGFB
  VEGFR1 dimer:VEGFA, VEGFB, PGF dimers = complex of VEGFA,VEGFB,PGF dimers, VEGFR1 dimer
  VEGFR1 dimer = complex of 2 FLT1
References, PMID: 12871269, 2479986, 9722576, 16336962, 9207067, 8637916, 14764923, 11387210, 15585754
Follows, from another pathway: Homodimerization of VEGF proteins (in VEGF ligand-receptor interactions)

Participating genes (8): FLT1, FLT4, KDR, PGF, VEGFA, VEGFB, VEGFC, VEGFD